Ethotoin
KEGG compound C07839

[Properties]
* Formula: C11H12N2O2
* Exact mass: 204.0899
* Mol weight: 204.22

[Comment]
* Same as: D00708

[Cross-references]
* CAS: 86-35-1
* PubChem: 10041
* NIKKAJI: J3.894F
